Organism: Homo sapiens
Source: OmniPath curated transcription factor targets

Targets, with the resources that list them (6):
- COL1A1 (collagen type I alpha 1 chain): SIGNOR; PMID 35816922
- EPAS1 (endothelial PAS domain protein 1): KEGG
- ACTA2 (actin alpha 2, smooth muscle): SIGNOR; PMID 11988769
- HLF (HLF transcription factor, PAR bZIP family member): KEGG
- TSHB (thyroid stimulating hormone subunit beta): SIGNOR; PMID 14623893
- NR1H3 (nuclear receptor subfamily 1 group H member 3): KEGG

Transcription factor: TGFB1 (transforming growth factor beta 1)
